Kinase: IKBKB (inhibitor of nuclear factor kappa B kinase subunit beta)
Organism: Homo sapiens
Source: PhosphoSitePlus kinase-substrate dataset
Notation: residue and position, then seven residues on each side, with modifiable residues in lower case

Substrates (38):
- RAPGEF2 (Rap guanine nucleotide exchange factor 2): S1254 GsWTSCSsGsHDNIQ (in vivo and in vitro)
- FOXO3 (forkhead box O3): S644 GLDFNFDsLISTQNV in FOXO-TAD (in vivo and in vitro)
- NFKBIA (NFKB inhibitor alpha): S32 LLDDRHDsGLDsMkD (in vivo and in vitro); S36 RHDsGLDsMkDEEyE (in vivo and in vitro)
- TSC1 (TSC complex subunit 1): S487 AAIsRELsEItTAEA in Hamartin (in vivo and in vitro); S511 DsPFyRDsLPGsQRK in Hamartin (in vivo and in vitro)
- IKBKB (inhibitor of nuclear factor kappa B kinase subunit beta): S258 GTVKFsssLPyPNNL in Pkinase (in vivo and in vitro); S177 AkELDQGsLCtsFVG in Pkinase (in vivo and in vitro); S181 DQGsLCtsFVGTLQy in Pkinase (in vivo and in vitro)
- TP73 (tumor protein p73): S471 GEMSSSHsAQSMVSG (in vivo and in vitro)
- MAVS (mitochondrial antiviral signaling protein): S442 CFEDLAIsASTSLGM (in vivo and in vitro)
- CDKN2A (cyclin dependent kinase inhibitor 2A): S8 MEPAAGssMEPSADW (in vivo and in vitro)
- RELB (RELB proto-oncogene, NF-kB subunit): S472 DFFSGTVsLPGLEPP in RelB_transactiv (in vivo and in vitro)
- HTT (huntingtin): S16 kAFEsLksFQQQQQQ (in vivo and in vitro); S13 kLMkAFEsLksFQQQ (in vivo and in vitro); T3 _____MAtLEkLMkA (in vivo)
- MYC (MYC proto-oncogene, bHLH transcription factor): S82 PLsPsRRsGLCsPSy in Myc_N (in vitro); S86 sRRsGLCsPSyVAVt in Myc_N (in vitro)
- SNAP23 (synaptosome associated protein 23): S95 NRTkNFEsGkAykTt in SNAP-25 (in vivo, rat kinase); S95 NRTkNFEsGkAykTt in SNAP-25 (in vivo)
- STAT1 (signal transducer and activator of transcription 1): T749 EFDsMMNtV______ (in vivo)
- FOS (Fos proto-oncogene, AP-1 transcription factor subunit): S308 ADWEPLHsGSLGMGP (in vitro)
- IRF3 (interferon regulatory factor 3): T404 NsHPLsLtsDQYKAY (in vivo); S398 VDLHIsNsHPLsLts (in vivo); S402 IsNsHPLsLtsDQYK (in vivo); S396 NtVDLHIsNsHPLsL (in vivo); S405 sHPLsLtsDQYKAYL (in vivo)
- TP63 (tumor protein p63): S43 yRSTMSQsTQtNEFL (in vivo); S51 TQtNEFLsPEVFQHI (in vivo)
- TNFRSF1A (TNF receptor superfamily member 1A): S381 FVRRLGLsDHEIDRL in Death (in vivo and in vitro)
- TNFAIP3 (TNF alpha induced protein 3): S381 EPsVPQLsLMDVKCE (in vivo and in vitro)
- IKBKG (inhibitor of nuclear factor kappa B kinase regulatory subunit gamma): S43 PAMLHLPsEQGAPEt (in vivo and in vitro); S68 LRDAIRQsNQILRER in NEMO (in vitro); S85 ELLHFQAsQREEKEF in NEMO (in vitro); S31 QDVLGEEsPLGKPAM (in vivo); S376 PPAPAyLssPLALPs (in vivo)
- DOK1 (docking protein 1): S450 sHNsALysQVQKSGA (in vivo); S446 sGIKsHNsALysQVQ (in vivo); S439 EPGtATGsGIKsHNs (in vivo); S443 ATGsGIKsHNsALys (in vivo)
- NFKB1 (nuclear factor kappa B subunit 1): S923 DELRDSDsVCDsGVE (in vitro); S927 DSDsVCDsGVETsFR (in vivo and in vitro); S80 sSEKNKKsYPQVKIC in RHD_DNA_bind (in vivo and in vitro); S932 CDsGVETsFRKLsFt (in vitro)
- BCL10 (BCL10 immune signaling adaptor): S138 NNLsRsNsDEsNFsE (in vivo and in vitro); S136 AtNNLsRsNsDEsNF (in vivo and in vitro); S144 NsDEsNFsEkLRAST (in vivo and in vitro); S141 sRsNsDEsNFsEkLR (in vivo and in vitro); S134 DGAtNNLsRsNsDEs (in vivo and in vitro)
- RPS3 (ribosomal protein S3): S209 kPLPDHVsIVEPkDE (in vitro)
- IRS1 (insulin receptor substrate 1): S312 tEsItAtsPAsMVGG (in vitro)
- TMIGD2 (transmembrane and immunoglobulin domain containing 2): S220 GKDQRGQsIyStSFP (in vivo and in vitro)
- EDC4 (enhancer of mRNA decapping 4): S583 PAPADFLsLssEtKP (in vitro); S855 GLQEKHKsLAFHRPP (in vitro); S107 IVASsDssISskARG (in vitro); S405 PDIFSSVsVPPSLKV in Ge1_WD40 (in vitro)
- PFKFB3 (6-phosphofructo-2-kinase/fructose-2,6-biphosphatase 3): S269 QGRIGGDsGLSsRGK in His_Phos_1 (in vivo and in vitro)
- IRF5 (interferon regulatory factor 5): S446 DsIRLQIsNPDLKDR (in vivo and in vitro)
- FOXO1 (forkhead box O1): S319 TFRPRtssNAstIsG (in vivo and in vitro)
- BCL3 (BCL3 transcription coactivator): S454 PsPAPGGs_______ (in vitro)
- COPS5 (COP9 signalosome subunit 5): S201 kPPDEGPsEyQtIPL (in vivo and in vitro); T205 EGPsEyQtIPLNkIE (in vivo and in vitro)
- REL (REL proto-oncogene, NF-kB subunit): S557 SNTTVFVsQSDAFEG (in vitro)
- ASB8 (ankyrin repeat and SOCS box containing 8): S31 RTIAAIRsFPHDNVE in Ank_2 (in vivo)
- MTURN (maturin, neural progenitor differentiation regulator homolog): S58 GDNFHVWsESEDCLP in DUF4581 (in vitro)
- RELA (RELA proto-oncogene, NF-kB subunit): S536 sGDEDFSsIADMDFS (in vivo and in vitro); S468 AVFTDLAsVDNsEFQ (in vivo and in vitro); S311 RtyEtFksIMkksPF (in vitro); S42 RYkCEGRsAGsIPGE in RHD_DNA_bind (in vitro); S131 RDLEQAIsQRIQtNN in RHD_DNA_bind (in vitro); S45 CEGRsAGsIPGERST in RHD_DNA_bind (in vitro); S261 tPPYADPsLQAPVRV in RHD_dimer (in vitro)
- BBC3 (BCL2 binding component 3): S106 LAEQHLEsPVPSAPG in PUMA (in vivo); S96 RPDGPQPsLSLAEQH in PUMA (in vivo); S10 RARQEGSsPEPVEGL in PUMA (in vivo)
- CYLD (CYLD lysine 63 deubiquitinase): S432 KMPNTNGsIGHsPLs in CYLD_phos_site (in vivo and in vitro); S439 sIGHsPLsLsAQsVM in CYLD_phos_site (in vivo and in vitro); S436 TNGsIGHsPLsLsAQ in CYLD_phos_site (in vivo and in vitro); S441 GHsPLsLsAQsVMEE in CYLD_phos_site (in vivo and in vitro); S568 LAFGGYLsEVVEENT (in vitro); S444 PLsLsAQsVMEELNT in CYLD_phos_site (in vivo and in vitro); S422 RFHsLPFsLtKMPNT in CYLD_phos_site (in vivo and in vitro); S418 TTENRFHsLPFsLtK in CYLD_phos_site (in vivo and in vitro)
- OPTN (optineurin): S513 FEDGGRQsLMEMQsR (in vitro)
